Pathway figure: Polyphosphate signaling pathway
Paper: The putative G protein–coupled receptor GrlD mediates extracellular polyphosphate sensing in Dictyostelium discoideum. Patrick M. Suess, et al. Mol Biol Cell. 2019 Apr 15;30(9):1118-1128. PMC6724513, F6

Caption: Polyphosphate signaling pathway. As cell density increases and/or nutrients are depleted, extracellular polyphosphate accumulation increases. When sufficient extracellular polyphosphate accumulates, it acts as an autocrine signal with the effects dependent on the nutrients available. If nutrients are high, polyphosphate inhibits proliferation through an unknown mechanism. Polyphosphate also inhibits proteasome activation through a pathway facilitated by GrlD and RasC, priming cells for the eventual transition to development. If nutrients become sufficiently low, polyphosphate inhibits proliferation through a pathway mediated by GrlD, RasC, and proteasome inhibition. Polyphosphate-induced proteasome inhibition also induces aggregation, the first phase of Dictyostelium development. Red arrows indicate inhibition, and the dashed arrow indicates that GrlD is not essential for proliferation inhibition by polyphosphate in high nutrient conditions.
